Automatic matches of the figure's words to Homo sapiens gene names (unchecked): EGF, HRAS, KRAS, NRAS, GRB2, MAPK3, MAPK1, MAP2K1, MAP2K2, ARAF, BRAF, RAF1

Caption: The Ras/RAF/MEK/ERK signaling pathway. Epidermal growth factor (EGF) initiates the signal on the cell surface through the EGF receptor (EGFR) (receptor tyrosine kinase), which activates guanine exchange factor to load RAS with GTP. RAS–GTP dimers/nanoclusters recruit RAFs or RAF/MEK heterodimers to plasma membranes, where RAF and MEK assemble transient tetramers that facilitate RAF activation through a back-to-back dimerization. MEKs docking on active RAF dimers further form face-to-face homodimers that are turned on by RAF. Activated MEKs phosphorylate ERKs, which generate response to the signal. CRR; Cys-rich region, RBD; Ras-binding domain.
Paper: Targeting Aberrant RAS/RAF/MEK/ERK Signaling for Cancer Therapy. Ufuk Degirmenci, et al. Cells. 2020 Jan;9(1):198. PMC7017232, F1
Pathway figure: Ras/RAF/MEK/ERK signaling pathway
